Automatic matches of the figure's words to Homo sapiens gene names (unchecked): FAT4, NF2, MST1, LATS1, LATS2

Caption: The core Hippo pathway was defined in Drosophila as a cassette composed of the Ste20 family kinase Hippo (Hpo), which forms a complex with the WW domain adaptor protein Salvador (Sav). Hpo phosphorylates and activates the NDR family kinase Warts (Wts), which is complexed with the adaptor protein MATS (‘Mob as Tumour Suppressor’). Wts phosphorylates the transcriptional co-activator Yorkie (Yki). Phosphorylated Yki is bound by 14-3-3 proteins and excluded from the nucleus. When in the nucleus, Yki promotes the transcription of growth-promoting and apoptosis-inhibiting genes, such as Cyclin E and Diap1. Upstream of Hpo lies the cadherin Fat, and the FERM domain proteins Expanded (Ex) and Merlin. Kibra is a WW domain protein that promotes Ex-Mer interactions, and enhances Hpo pathway activity. The analogous pathway in mammals is outlined on the right. YAP and TAZ are homologous to Yorkie, Mst1/2 are homologous to Hpo, Lats1/2 are homologous to Wts, Sav is homologous to WW45, NF2 is homologous to Merlin and FRMD6 is homologous to Ex. The vertebrate homolog of Fat is Fat4, but this protein has not yet been shown to function in the vertebrate Hippo pathway.
Paper: When pathways collide: collaboration and connivance among signaling proteins in development. Helen McNeill, et al. Nat Rev Mol Cell Biol. ;11(6):404-413. PMC4489880, F4
Pathway figure: When pathways collide: collaboration and connivance among signaling proteins in development
